A lipid-related gene of Homo sapiens (LIPID MAPS Proteome Database).

Summary: This gene encodes a member of the EF-hand calcium-binding protein family. It is one of three genes which encode an identical calcium binding protein which is one of the four subunits of phosphorylase kinase. Two pseudogenes have been identified on chromosome 7 and X. Multiple transcript variants encoding different isoforms have been found for this gene.[provided by RefSeq, Oct 2009]
KEGG pathways: cAMP signaling pathway; cGMP-PKG signaling pathway; Inflammatory mediator regulation of TRP channels; Oxytocin signaling pathway
GO function: calcium ion binding (IEA); kinase activity (IEA); nitric-oxide synthase regulator activity (IEA)
GO process: activation of adenylate cyclase activity (IEA); calcium-mediated signaling (IEA); positive regulation of nitric-oxide synthase activity (IEA); regulation of high voltage-gated calcium channel activity (IEA); regulation of ryanodine-sensitive calcium-release channel activity (IEA); response to amphetamine (IEA); response to corticosterone (IEA)
GO component: cytoplasm (IEA); growth cone (IEA); nucleus (IEA); plasma membrane (IEA)
Domains: EF-Hand 1, calcium-binding site; EF-hand domain; EF-hand domain pair

Name of this entry: CALM1, calmodulin 1 (phosphorylase kinase, delta) (Homo sapiens).